Caption: Relevant genes involved in the pathway for synthesis of l-serine and l-cysteine, and interconversion of glycine and l-serine. Gene designations are given in italics. CYS3 encodes cystathionine γ-lyase; CYS4, cystathionine β-synthase; GLY1, l-threonine aldolase; SER1, 3-phophoserine aminotransferase; SER2, 3-phosphoserine phosphatase; SER3 and SER33, 3-phosphoglycerate dehydrogenase; SHM1, mitochondrial serine hydroxymethyltransferase; and SHM2, cytoplasmic serine hydroxymethyltransferase. 5,10-CH2-H4folate is 5,10-methylenetetrahydrofolate.
Paper: Essential Role of One-carbon Metabolism and Gcn4p and Bas1p  Transcriptional Regulators during Adaptation to Anaerobic Growth of  Saccharomyces  cerevisiae. Bonny M. Tsoi, et al. J Biol Chem. 2009 Apr 24;284(17):11205-11215. PMC2670125, FIGURE 3
Pathway figure: Relevant genes involved in the pathway for synthesis of  l-serine and l-cysteine, and interconversion of glycine  and l-serine
